IRA1 (SGD:S000000344)
Organism: Saccharomyces cerevisiae S288C
Type: Gene Ontology causal activity model

Annotated activities:
- IRA1 has GTPase activator activity [mutant phenotype: PMID 2178777]
- IRA1 acts in adenylate cyclase-inhibiting G protein-coupled receptor signaling pathway [mutant phenotype: PMID 2540426]
- IRA1 acts in negative regulation of Ras protein signal transduction [mutant phenotype: PMID 15339905]
Other statements:
- IRA1 (located in membrane) [mutant phenotype: PMID 1875942]
- IRA1 (located in mitochondrion) [high throughput direct assay: PMID 14576278]